MNXR144814: cofactor assembly

Reaction: 8 (6S)-5,6,7,8-tetrahydrofolate + 8 siroheme + 8 S-adenosyl-L-methionine + 7 FMN + 7 FAD + 8 di-trans,octa-cis-undecaprenyl diphosphate + 8 ubiquinone-8 + 8 pyridoxal 5'-phosphate + 8 thiamine diphosphate + 7 NADP(+) + 8 CoA + 8 Heme + 7 NAD(+) = 61 generic cofactor molecule (mass)
Not balanced or not checked.
Compounds:
- (6S)-5,6,7,8-tetrahydrofolate (MNXM1103936; chebi:57453), C19H21N7O6, charge -2, SMILES NC1=NC2=C(N[C@@H](CNC3=CC=C(C(=O)N[C@@H](CCC(=O)[O-])C(=O)[O-])C=C3)CN2)C(=O)N1
- siroheme (MNXM1104857; chebi:60052), C42H36FeN4O16, charge -8, SMILES C[C@@]1(CC(=O)[O-])C2=CC3=[N+]4C(=CC5=C(CCC(=O)[O-])C(CC(=O)[O-])=C6C=C7[C@@H](CCC(=O)[O-])[C@](C)(CC(=O)[O-])C8=[N+]7[Fe-2]4(N2C(=C8)[C@H]1CCC(=O)[O-])N56)C(CCC(=O)[O-])=C3CC(=O)[O-]
- S-adenosyl-L-methionine (MNXM1363767; chebi:59789), C15H23N6O5S, charge 1, SMILES C[S+](CC[C@H]([NH3+])C(=O)[O-])C[C@H]1O[C@@H](N2C=NC3=C2N=CN=C3N)[C@H](O)[C@@H]1O
- FMN (MNXM1364147; chebi:17621), C17H21N4O9P, charge 0, SMILES CC1=C(C)C=C2C(=C1)N=C1C(=O)NC(=O)N=C1N2C[C@H](O)[C@H](O)[C@H](O)COP(=O)(O)O
- FAD (MNXM1364149; chebi:57692), C27H33N9O15P2, charge 0, SMILES CC1=CC2=C(C=C1C)N(C[C@H](O)[C@H](O)[C@H](O)COP(=O)(O)OP(=O)(O)OC[C@H]1O[C@@H](N3C=NC4=C3N=CN=C4N)[C@H](O)[C@@H]1O)C1=NC(=O)NC(=O)C1=N2
- di-trans,octa-cis-undecaprenyl diphosphate (MNXM1364683; chebi:58405), C55H89O7P2, charge -3, SMILES CC(C)=CCC/C(C)=C/CC/C(C)=C/CC/C(C)=C\CC/C(C)=C\CC/C(C)=C\CC/C(C)=C\CC/C(C)=C\CC/C(C)=C\CC/C(C)=C\CC/C(C)=C\COP(=O)([O-])OP(=O)([O-])[O-]
- ubiquinone-8 (MNXM1368798; chebi:61683), C49H74O4, charge 0, SMILES COC1=C(OC)C(=O)C(C/C=C(\C)CC/C=C(\C)CC/C=C(\C)CC/C=C(\C)CC/C=C(\C)CC/C=C(\C)CC/C=C(\C)CCC=C(C)C)=C(C)C1=O
- pyridoxal 5'-phosphate (MNXM161; chebi:597326), C8H8NO6P, charge -2, SMILES CC1=C(O)C(C=O)=C(COP(=O)([O-])[O-])C=N1
- thiamine diphosphate (MNXM256; chebi:58937), C12H16N4O7P2S, charge -2, SMILES CC1=NC(N)=C(C[N+]2=CSC(CCOP(=O)([O-])OP(=O)([O-])[O-])=C2C)C=N1
- NADP(+) (MNXM5; chebi:58349), C21H25N7O17P3, charge -3, SMILES NC(=O)C1=CC=C[N+]([C@@H]2O[C@H](COP(=O)([O-])OP(=O)([O-])OC[C@H]3O[C@@H](N4C=NC5=C4N=CN=C5N)[C@H](OP(=O)([O-])[O-])[C@@H]3O)[C@@H](O)[C@H]2O)=C1
- CoA (MNXM727276; chebi:57287), C21H32N7O16P3S, charge -4, SMILES CC(C)(COP(=O)([O-])OP(=O)([O-])OC[C@H]1O[C@@H](N2C=NC3=C2N=CN=C3N)[C@H](O)[C@@H]1OP(=O)([O-])[O-])[C@@H](O)C(=O)NCCC(=O)NCCS
- Heme (MNXM78362; seedM:cpd00028), C34H30FeN4O4, charge -2, SMILES C=CC1=C(C)C2=N/C1=C\C1=C(C)C(CCC(=O)[O-])=C3/C=C4\N=C(/C=C5/C(C)=C(C=C)/C(=C/2)N5[Fe]N13)C(C)=C4CCC(=O)[O-]
- NAD(+) (MNXM8; chebi:57540), C21H26N7O14P2, charge -1, SMILES NC(=O)C1=CC=C[N+]([C@@H]2O[C@H](COP(=O)([O-])OP(=O)([O-])OC[C@H]3O[C@@H](N4C=NC5=C4N=CN=C5N)[C@H](O)[C@@H]3O)[C@@H](O)[C@H]2O)=C1
- generic cofactor molecule (mass) (MNXM7372; seedM:cpd16653)

The same reaction in each source database:
- ModelSEED rxn12496 (cofactor assembly; COFACTORSYN-RXN): 0.07 NAD + 0.07 NADP + 0.08 CoA + 0.07 FAD + 0.08 Pyridoxal phosphate + 0.08 S-Adenosyl-L-methionine + 0.08 Heme + 0.07 FMN + 0.08 TPP + 0.08 Tetrahydrofolate + 0.08 Siroheme + 0.08 Bactoprenyl diphosphate + 0.08 Ubiquinone-8 = 0.61 generic cofactor molecule (mass)
